2-dehydro-3-deoxy-L-arabinonate (cpd22923) in ModelSEED biochemistry

formula C5H7O5, charge -1, mass 148.0; SMILES O=C([O-])C(=O)C[C@@H](O)CO; InChIKey UQIGQRSJIKIPKZ-GSVOUGTGSA-M

Synonyms: (4R)-4,5-dihydroxy-2-oxopentanoate; 2-dehydro-3-deoxy-L-pentonate; 2-dehydro-3-deoxy-L-xylonate; 2-keto-3-deoxy-L-lyxonate; 3-deoxy-L-pent-2-ulosonate; L-KDP

MetaCyc CPD-1134; ChEBI 35173

Formed in:
- L-Arabinonate => H2O + 2-dehydro-3-deoxy-L-arabinonate (rxn20001, EC 4.2.1.25)
- D-Xylonate => H2O + 2-dehydro-3-deoxy-L-arabinonate (rxn42632)
Consumed in:
- 2-dehydro-3-deoxy-L-arabinonate <=> Pyruvate + Glycolaldehyde (rxn01307, EC 4.1.2.18, 4.1.2.28)
- 2-dehydro-3-deoxy-L-arabinonate => H2O + 2,5-Dioxopentanoate (rxn01633, EC 4.2.1.141, 4.2.1.43)
- NAD + 2-dehydro-3-deoxy-L-arabinonate <=> NADH + H+ + (4S)-5-Hydroxy-2,4-dioxopentanoate (rxn57791)